# ZNF101
Organism: Homo sapiens
Identifier: Q8IZC7
Protein name: Zinc finger protein 101

Regulation collected from pathway and interaction resources:
- Binding partners, no direction known: CALCOCO2 [HPRD, SPIKE; PMID 16189514]; KRTAP10-7 [HuRI, IntAct; PMID 25416956, 32296183]; MDFI [HPRD, HuRI, IntAct, SPIKE; PMID 16189514, 25416956, 32296183, 16713569]

Intercellular roles and location: intracellular